Pathway: L-lysine biosynthesis via DAP pathway
Organism: Lactobacillus acidophilus (strain ATCC 700396 / NCK56 / N2 / NCFM)

Class: Amino-acid biosynthesis

Sub-pathway: (S)-tetrahydrodipicolinate from L-aspartate
Step 3 of 4: 4-hydroxy-tetrahydrodipicolinate synthase, gene dapA (LBA0854), UniProt Q5FKQ9, EC 4.3.3.7
  L-aspartate 4-semialdehyde + pyruvate = (2S,4S)-4-hydroxy-2,3,4,5-tetrahydrodipicolinate + H2O + H(+) [RHEA:34171]
  Location: Cytoplasm
  Evidence for the pathway: by sequence model
Step 4 of 4: 4-hydroxy-tetrahydrodipicolinate reductase, gene dapB (LBA0855), UniProt Q5FKQ8, EC 1.17.1.8
  (S)-2,3,4,5-tetrahydrodipicolinate + NAD(+) + H2O = (2S,4S)-4-hydroxy-2,3,4,5-tetrahydrodipicolinate + NADH + H(+) [RHEA:35323]
  (S)-2,3,4,5-tetrahydrodipicolinate + NADP(+) + H2O = (2S,4S)-4-hydroxy-2,3,4,5-tetrahydrodipicolinate + NADPH + H(+) [RHEA:35331]
  Location: Cytoplasm
  Evidence for the pathway: by sequence model

Sub-pathway: LL-2,6-diaminopimelate from (S)-tetrahydrodipicolinate (acetylase route)
Step 1 of 3: 2,3,4,5-tetrahydropyridine-2,6-dicarboxylate N-acetyltransferase, gene dapH (LBA0852), UniProt Q5FKR1, EC 2.3.1.89
  (S)-2,3,4,5-tetrahydrodipicolinate + acetyl-CoA + H2O = L-2-acetamido-6-oxoheptanedioate + CoA [RHEA:13085]
  Function: Catalyzes the transfer of an acetyl group from acetyl-CoA to tetrahydrodipicolinate.
  Evidence for the pathway: by sequence model
Step 3 of 3: N-acetyldiaminopimelate deacetylase, gene LBA0853, UniProt Q5FKR0, EC 3.5.1.47
  N-acetyl-(2S,6S)-2,6-diaminopimelate + H2O = (2S,6S)-2,6-diaminopimelate + acetate [RHEA:20405]
  Function: Catalyzes the conversion of N-acetyl-diaminopimelate to diaminopimelate and acetate.
  Evidence for the pathway: by sequence model
